Text mining of the figure suggests these Homo sapiens genes: TRADD, TRAF2, FADD, APAF1

Caption: Schematic illustrating the intrinsic and extrinsic pathways of apoptosis and the regulation of these events by survivin. The intrinsic pathway is triggered by stimuli like radiation, leading to mitochondrial outer membrane permeabilization (MOMP) and release of cytochrome c. Apoptotic protease activating factor 1 (APAF-1) monomers bind to cytochrome c with ATP co-factors and oligomerize, forming the apoptosome and activating caspase-9. In the extrinsic pathway, ligand binding of TNFR1 triggers the formation of complex I, which includes TRAF2, TRADD, RIP, and cIAPs. Complex II forms with TRADD, RIP, FADD and procaspase-8. Initiator caspases converge to activate effector caspases, leading to cell death. Survivin acts on the intrinsic pathway by disrupting the pro-apoptotic function of SMAC
Paper: Targeting Survivin: Now I Become Death, the Destroyer of Cells. Mia Fanuzzi, et al. Int J Mol Sci. 2025 Dec;26(23). PMC12692146, F1
Pathway figure: Schematic illustrating the intrinsic and extrinsic pathways of apoptosis and the regulation of these events by survivin
